Pathway figure: Temperature-dependent regulatory model for c-di-GMP-mediated biofilm formation in P
Paper: Thermoregulation of functional amyloid Fap-dependent biofilm formation via cyclic diguanosine monophosphate signaling in Pseudomonas fluorescens. Yinan Ru, et al. Appl Environ Microbiol. 2026 Apr;92(4). PMC13101488, F8

Caption: A temperature-dependent regulatory model for c-di-GMP-mediated biofilm formation in P. fluorescens PF07. At 28°C, high DebA expression and PAS domain-dependent catalytic activity, paired with thermolabile BifA, elevate intracellular c-di-GMP levels, which promote robust biofilm formation via the c-di-GMP/BrfA/Fap pathway. At 15°C or 4°C, reduced DebA expression and activity, alongside cold-stable BifA, decrease c-di-GMP synthesis and accelerate its degradation, leading to low intracellular c-di-GMP levels that repress fap expression and inhibit biofilm formation
